Nystatin
Homo sapiens, Comparative Toxicogenomics Database, MeSH D009761

Interactions in context:
- Nystatin inhibits the reaction [sodium arsenite results in increased phosphorylation of AKT1 protein] (PMID 12614848)
- Nystatin inhibits the reaction [Resveratrol affects the localization of CASP8 protein] (PMID 12902349)
- Nystatin inhibits the reaction [Quercetin affects the localization of CAV1 protein] (PMID 17876056)
- Nystatin inhibits the reaction [Resveratrol affects the localization of FADD protein] (PMID 12902349)
- Nystatin inhibits the reaction [Resveratrol affects the localization of FAS protein] (PMID 12902349)
- Nystatin inhibits the reaction [Copper Sulfate results in increased uptake of and affects the localization of PRNP protein] (PMID 11994310)
- Nystatin inhibits the reaction [Quercetin affects the localization of TNFRSF10A protein] (PMID 17876056)
- Nystatin inhibits the reaction [Quercetin affects the localization of TNFRSF10B protein] (PMID 17876056)

Effects on cell and tissue processes:
- Nystatin inhibits the reaction [KCNH2 protein results in increased cell population proliferation], in NIH 3T3 Cells (PMID 24830940)
